IMP biosynthesis via de novo pathway in Dehalococcoides mccartyi (strain ATCC BAA-2266 / KCTC 15142 / 195) (Dehalococcoides ethenogenes (strain 195))

Class: Purine metabolism

Sub-pathway: 5-amino-1-(5-phospho-D-ribosyl)imidazole from N(2)-formyl-N(1)-(5-phospho-D-ribosyl)glycinamide
Step 1 of 2: Phosphoribosylformylglycinamidine synthase subunit PurQ, gene purQ (DET0378), UniProt Q3Z9H5, EC 6.3.5.3, 3.5.1.2
  N(2)-formyl-N(1)-(5-phospho-beta-D-ribosyl)glycinamide + L-glutamine + ATP + H2O = 2-formamido-N(1)-(5-O-phospho-beta-D-ribosyl)acetamidine + L-glutamate + ADP + phosphate + H(+) [RHEA:17129]
  L-glutamine + H2O = L-glutamate + NH4(+) [RHEA:15889]
  Location: Cytoplasm
  Evidence for the pathway: by sequence model
